BLMH
Organism: Homo sapiens
Identifier: Q13867
Protein name: Bleomycin hydrolase

Regulation collected from pathway and interaction resources:
TRIO (Triple functional domain protein) acts on BLMH [HPRD, PhosphoPoint, SPIKE; PMID 16169070]
IRF1 (Interferon regulatory factor 1) induces transcription of BLMH [HTRI, HTRIdb, DoRothEA confidence D; PMID 21190945]
IRF2 (Interferon regulatory factor 2) induces transcription of BLMH [HTRI, HTRIdb, DoRothEA confidence D; PMID 21190945]
MZF1 (Myeloid zinc finger 1) induces transcription of BLMH [TRRUST, DoRothEA confidence D; PMID 21190945]
SP1 (Transcription factor Sp1) induces transcription of BLMH [DoRothEA-A, ExTRI, HTRI, HTRIdb, TRRUST, DoRothEA confidence A; PMID 21190945]
Small molecules without a cited paper, each acts on BLMH: 36462, 5460769 [CancerDrugsDB]
Binding partners, no direction known: APP [HINT, HPRD, Lit-BM-17, SPIKE; PMID 10973933, 11350084, 16189514]; BLMH [HINT, HPRD, HuRI, IntAct; PMID 10404591, 35467071, 16189514, 25416956, 31515488, 32296183]; KBTBD7 [HPRD, SPIKE; PMID 16189514]; NTAQ1 [InnateDB, IntAct; PMID 25416956, 31515488]; NUDT12 [HINT, InnateDB, IntAct; PMID 25910212, 33961781, 25416956, 28514442, 31515488]; RPL11 [HPRD, Lit-BM-17, SPIKE; PMID 10353821, 16189514]; RPL29 [HPRD, Lit-BM-17; PMID 10353821]; UBE2I [HPRD, SPIKE; PMID 9855622, 16713569]

Intercellular roles and location: intracellular